Reactions with no subsystem in Dinoroseobacter shibae (part 2 of 8)
Subsystem of Rex2013 - Genome scale metabolic model of D.shibae (iDsh827) (BioModels MODEL1308180000), a genome-scale metabolic model of Dinoroseobacter shibae. It holds 1422 reactions.

reaction | equation | compartment | EC | gene rule | PMID
R668: -no_pathway-4.4.1.--CYSTHIOCYS-RXN | L-cystine + H2O ⇌ ammonium + pyruvate + thiocysteine | cytosol | - | - | -
R670: -no_pathway-4.4.1.--RXN-8052 | S-(4-methylthiobutylhydroximoyl)-L-cysteine + H2O ⇌ 4-methylthiobutylhydroximate + ammonia + H+ + pyruvate | cytosol | - | - | -
R671: -no_pathway-4.4.1.--RXN-8054 | S-(phenylacetothiohydroximoyl)-L-cysteine + H2O ⇌ ammonia + phenylacetothiohydroximate + 2 H+ + pyruvate | cytosol | - | - | -
R672: -no_pathway-4.4.1.--RXN-8071 | S-(indolylmethylthiohydroximoyl)-L-cysteine + H2O ⇌ ammonia + indolylmethylthiohydroximate + 2 H+ + pyruvate | cytosol | - | - | -
R675: -no_pathway-4.4.1.--RXNQT-4319 | S-5-methylthiopentylhydroximoyl-L-cysteine + H2O ⇌ ammonia + 5-methylthiopentylhydroximate + H+ + pyruvate | cytosol | - | - | -
R676: -no_pathway-4.4.1.--RXNQT-4320 | S-6-methylthiohexylhydroximoyl-L-cysteine + H2O ⇌ ammonia + 6-methylthiohexylhydroximate + H+ + pyruvate | cytosol | - | - | -
R677: -no_pathway-4.4.1.--RXNQT-4321 | S-7-methylthioheptylhydroximoyl-L-cysteine + H2O ⇌ ammonia + 7-methylthioheptylhydroximate + H+ + pyruvate | cytosol | - | - | -
R678: -no_pathway-4.4.1.--RXNQT-4322 | S-8-methylthiooctylhydroximoyl-L-cysteine + H2O ⇌ ammonia + 8-methylthiooctylhydroximate + H+ + pyruvate | cytosol | - | - | -
R679: -no_pathway-4.4.1.--RXNQT-4323 | S-9-methylthiononylhydroximoyl-L-cysteine + H2O ⇌ ammonia + 9-methylthiononylhydroximate + H+ + pyruvate | cytosol | - | - | -
R809: Degradation of sugar acids-4.1.2.20-KDGALDOL-RXN | 5-dehydro-4-deoxy-D-glucarate ⇌ pyruvate + tartronate_semialdehyde | cytosol | - | - | -
R810: Degradation of sugar acids-4.1.2.21-DEHYDDEOXPHOSGALACT-ALDOL-RXN | 2-dehydro-3-deoxy-D-galactonate-6-phosphate ⇌ D-glyceraldehyde-3-phosphate + pyruvate | cytosol | - | - | -
R853: acetyl-CoA biosynthesis (from pyruvate)-1.2.4.1-RXN0-1134 | H+ + pyruvate + lipoamide → CO2 + S-acetyldihydrolipoamide | cytosol | - | - | -
R855: acetyl-CoA biosynthesis (from pyruvate)-2.3.1.12-RXN0-1133 | acetyl-CoA + dihydrolipoamide ⇌ coenzyme_A + S-acetyldihydrolipoamide | cytosol | - | - | -
R399: -no_pathway-2.3.1.--RXN1G-574 | coenzyme_A + |Arachidoyl-ACPs| → ACP + arachidoyl-CoA | cytosol | - | - | -
R446: -no_pathway-2.3.1.41-RXN1G-460 | arachidoyl-CoA + MALONYL-ACP → CO2 + coenzyme_A + |3-oxo-behenoyl-ACPs| | cytosol | - | - | -
R402: -no_pathway-2.3.1.16-RXN-12710 | coenzyme_A + 3,22-dioxochol-4-en-24-oyl-CoA → acetyl-CoA + 3-oxo-23,24-bisnorchol-4-en-22-oyl-CoA | cytosol | - | - | -
R849: UDP-N-acetyl-D-glucosamine biosynthesis I-2.3.1.157-2.3.1.157-RXN | acetyl-CoA + D-glucosamine_1-phosphate → coenzyme_A + N-acetyl-alpha-D-glucosamine_1-phosphate + H+ | cytosol | - | - | -
R528: -no_pathway-2.7.8.7-HOLO-ACP-SYNTH-RXN | coenzyme_A + |apo-ACP| → adenosine_3',5'-bisphosphate + ACP | cytosol | - | - | -
R545: -no_pathway-3.1.3.7-325-BISPHOSPHATE-NUCLEOTIDASE-RXN | adenosine_3',5'-bisphosphate + H2O ⇌ AMP + phosphate | cytosol | - | - | -
R1366: sulfate reduction I (assimilatory)-1.8.4.8-1.8.4.8-RXN | adenosine_3',5'-bisphosphate + sulfite + |Ox-Thioredoxin| ⇌ phosphoadenosine-5'-phosphosulfate + |Red-Thioredoxin| | cytosol | - | - | -
R147: -no_pathway-1.-.-.--RXN0-6277 | 2 H+ + d-biotin_d-sulfoxide + |Red-Thioredoxin| ⇌ biotin + H2O + |Ox-Thioredoxin| | cytosol | - | - | -
R267: -no_pathway-1.17.4.1-ADPREDUCT-RXN | dADP + H2O + |Ox-Thioredoxin| ⇌ 2 H+ + ADP + |Red-Thioredoxin| | cytosol | - | - | -
R268: -no_pathway-1.17.4.1-GDPREDUCT-RXN | dGDP + H2O + |Ox-Thioredoxin| ⇌ 2 H+ + GDP + |Red-Thioredoxin| | cytosol | - | - | -
R311: -no_pathway-1.8.4.11-RXN-8669 | L-methionine + H2O + |Ox-Thioredoxin| ⇌ 2 H+ + L-methionine-(S)-S-oxide + |Red-Thioredoxin| | cytosol | - | - | -
R1001: de novo biosynthesis of pyrimidine deoxyribonucleotides-1.17.4.1-CDPREDUCT-RXN | dCDP + H2O + |Ox-Thioredoxin| ⇌ 2 H+ + CDP + |Red-Thioredoxin| | cytosol | - | - | -
R1002: de novo biosynthesis of pyrimidine deoxyribonucleotides-1.17.4.1-UDPREDUCT-RXN | dUDP + H2O + |Ox-Thioredoxin| ⇌ 2 H+ + UDP + |Red-Thioredoxin| | cytosol | - | - | -
R1398: thioredoxin_pathway-1.8.1.9-THIOREDOXIN-REDUCT-NADPH-RXN | H+ + NADP+ + |Red-Thioredoxin| ⇌ NADPH + |Ox-Thioredoxin| | cytosol | - | - | -
R506: -no_pathway-2.7.1.--RXN-11629 | geranylgeraniol + CTP ⇌ CDP + all-trans-geranyl-geranyl_monophosphate + H+ | cytosol | - | - | -
R1324: pyrimidine_metabolism-2.7.4.6-CDPKIN-RXN | ATP + CDP ⇌ ADP + CTP | cytosol | - | - | -
R517: -no_pathway-2.7.7.--RXN-10003 | pseudaminic_acid + CTP → CMP-pseudaminic_acid + diphosphate | cytosol | - | - | -
R518: -no_pathway-2.7.7.--RXN-11711 | glycerol_2-phosphate + CTP + H+ → CDP-2-glycerol + diphosphate | cytosol | - | - | -
R524: -no_pathway-2.7.7.72-TRNA-CYTIDYLYLTRANSFERASE-RXN | ATP + 2 CTP + |tRNA-precursors| → 3 diphosphate + |tRNAs-with-CCA| | cytosol | - | - | -
R586: -no_pathway-3.6.1.--RXN0-383 | CTP + H2O → CMP + diphosphate + H+ | cytosol | - | - | -
R970: coenzyme A metabolism-6.3.2.5-P-PANTOCYSLIG-RXN | D-4'-phosphopantothenate + CTP + L-cysteine → CMP + diphosphate + H+ + R-4'-phosphopantothenoyl-L-cysteine | cytosol | - | - | -
R969: coenzyme A metabolism-4.1.1.36-P-PANTOCYSDECARB-RXN | H+ + R-4'-phosphopantothenoyl-L-cysteine → CO2 + 4'-phosphopantetheine | cytosol | - | - | -
R968: coenzyme A metabolism-2.7.7.3-PANTEPADENYLYLTRAN-RXN | ATP + 4'-phosphopantetheine + H+ → dephospho-CoA + diphosphate | cytosol | - | - | -
R966: coenzyme A metabolism-2.7.1.24-DEPHOSPHOCOAKIN-RXN | ATP + dephospho-CoA → ADP + coenzyme_A + H+ | cytosol | - | - | -
R536: -no_pathway-3.1.2.--LINOLENOYL-RXN | linolenoyl-CoA + H2O ⇌ coenzyme_A + alpha-linolenate + H+ | cytosol | - | - | -
R537: -no_pathway-3.1.2.--RXN-10662 | palmitoleyl-CoA + H2O ⇌ coenzyme_A + palmitoleate + H+ | cytosol | - | - | -
R673: -no_pathway-4.4.1.--RXN-9760 | coenzyme_A + H+ + dimethylsulfoniopropionate → dimethylsulfoniopropioyl-CoA + H2O | cytosol | - | - | -
R693: -no_pathway-6.2.1.--RXN-11673 | ATP + coenzyme_A + sulfoacetate → AMP + sulfoacetyl-CoA + diphosphate | cytosol | - | - | -
R694: -no_pathway-6.2.1.--RXN-12571 | ATP + coenzyme_A + 3-S-methylmercaptopropionate → AMP + 3-methylmercaptopropionyl-CoA + diphosphate | cytosol | - | - | -
R294: -no_pathway-1.3.8.--RXN-12572 | 3-methylmercaptopropionyl-CoA + FAD → methylthioacryloyl-CoA + FADH2 | cytosol | - | - | -
R538: -no_pathway-3.1.2.--RXN-12573 | methylthioacryloyl-CoA + 2 H2O → acetaldehyde + CO2 + coenzyme_A + methanethiol | cytosol | - | - | -
R98: -multiple_pathways-1.2.1.3-RXN66-3 | acetaldehyde + NAD+ + H2O → acetate + NADH + 2 H+ | cytosol | - | - | -
R565: -no_pathway-3.5.1.--RXN-12628 | 4-O-(N-acetyl-beta-D-glucosaminyl)-D-glucosamine + H2O ⇌ acetate + beta-D-glucosaminyl-(1->4)-beta-D-glucosamine | cytosol | - | - | -
R852: acetate_fermentation-6.2.1.1-ACETATE--COA-LIGASE-RXN | acetate + ATP + coenzyme_A → acetyl-CoA + AMP + diphosphate | cytosol | - | - | -
R857: acetyl CoA biosynthesis-4.1.1.9-MALONYL-COA-DECARBOXYLASE-RXN | malonyl-CoA + H+ ⇌ acetyl-CoA + CO2 | cytosol | - | - | -
R903: arginine_metabolism-2.3.1.1-N-ACETYLTRANSFER-RXN | acetyl-CoA + L-glutamate → N-acetyl-L-glutamate + coenzyme_A + H+ | cytosol | - | - | -
R906: arginine_metabolism-2.7.2.8-ACETYLGLUTKIN-RXN | N-acetyl-L-glutamate + ATP → ADP + N-acetylglutamyl-phosphate | cytosol | - | - | -
R902: arginine_metabolism-1.2.1.38-N-ACETYLGLUTPREDUCT-RXN | N-acetyl-L-glutamate_5-semialdehyde + NADP+ + phosphate ⇌ N-acetylglutamyl-phosphate + NADPH + H+ | cytosol | - | - | -
R695: -no_pathway-6.2.1.--RXN-12780 | ATP + coenzyme_A + 3,24-dioxo-cholest-4-en-26-oate → AMP + 3,24-dioxocholest-4-en-26-oyl-CoA + diphosphate | cytosol | - | - | -
R696: -no_pathway-6.2.1.--RXN-12785 | ATP + coenzyme_A + 3-oxo-24-ethyl-cholest-4-en-26-oate + 2 H+ → AMP + 3-oxo-24-ethyl-cholest-4-en-26-oyl-CoA + diphosphate | cytosol | - | - | -
R697: -no_pathway-6.2.1.--RXN-2001 | ATP + coenzyme_A + trans-cinnamate → AMP + (E)-cinnamoyl-CoA + diphosphate | cytosol | - | - | -
R698: -no_pathway-6.2.1.12-RXN-10919 | ATP + coenzyme_A + sinapate → AMP + diphosphate + sinapoyl-CoA | cytosol | - | - | -
R699: -no_pathway-6.2.1.12-RXN-1122 | 5-hydroxyferulate + ATP + coenzyme_A → 5-hydroxy-feruloyl-CoA + AMP + diphosphate | cytosol | - | - | -
R700: -no_pathway-6.2.1.3-RXN-12702 | 2 H+ + ATP + coenzyme_A + 3-oxocholest-4-en-26-oate → AMP + 3-oxocholest-4-en-26-oyl-CoA + diphosphate | cytosol | - | - | -
R701: -no_pathway-6.2.1.3-RXN-12746 | ATP + coenzyme_A + 3-[(3aS,4S,7aS)-7a-methyl-1,5-dioxo-octahydro-1H-inden-4-yl]propanoate → AMP + 3-[(3aS,4S,7aS)-7a-methyl-1,5-dioxo-octahydro-1H-inden-4-yl]propanoyl-CoA + diphosphate | cytosol | - | - | -
R702: -no_pathway-6.2.1.3-RXN-9623 | ATP + coenzyme_A + palmitate → AMP + palmitoyl-CoA + diphosphate | cytosol | - | - | -
R381: -no_pathway-2.3.1.--RXN-9543 | malonyl-CoA + palmitoyl-CoA + H+ → CO2 + coenzyme_A + 3-oxo-stearoyl-CoA | cytosol | - | - | -
R751: -no_pathway-acuN-RXN-10985 | acrylate + coenzyme_A + H+ → acrylyl-CoA + H2O | cytosol | - | - | -
R750: -no_pathway-acuK-RXN-10986 | acrylyl-CoA + 2 H2O → 3-hydroxypropionate + coenzyme_A + H+ | cytosol | - | - | -
R766: 2,4-dinitrotoluene_degradation-1.2.1.27-1.2.1.27-RXN | coenzyme_A + (S)-methylmalonate-semialdehyde + NAD+ + H2O → bicarbonate + NADH + propanoyl-CoA + H+ | cytosol | - | - | -
R1403: threonine_metabolism-2.3.1.--PTAALT-RXN | phosphate + propanoyl-CoA → coenzyme_A + propionyl-P | cytosol | - | - | -
R769: 2-ketoglutarate dehydrogenase complex-2.3.1.61-RXN0-1147 | H+ + succinyl-CoA + dihydrolipoamide ⇌ coenzyme_A + |Oxo-glutarate-dehydro-suc-DH-lipoyl| | cytosol | - | - | -
R800: D-camphor_degradation-6.2.1.--R545-RXN | ATP + coenzyme_A + 2-oxo-Delta3-4,5,5-trimethylcyclopentenylacetate → AMP + 2-oxo-Delta3-4,5,5-trimethylcyclopentenylacetyl-CoA + diphosphate | cytosol | - | - | -
R799: D-camphor_degradation-1.14.13.--R546-RXN | 2-oxo-Delta3-4,5,5-trimethylcyclopentenylacetyl-CoA + NADPH + oxygen + H+ → 5-hydroxy-3,4,4-trimethyl-Delta2-pimelyl-CoA-Delta-lactone + NADP+ + H2O | cytosol | - | - | -
R802: D-camphor_degradation-R547-RXN-spontaneous | 5-hydroxy-3,4,4-trimethyl-Delta2-pimelyl-CoA-Delta-lactone → Delta2,5-3,4,4-trimethylpimelyl-CoA + H+ | cytosol | - | - | -
R856: acetyl CoA biosynthesis-1.2.1.18-RXN-2902 | coenzyme_A + malonate_semialdehyde + NAD+ → acetyl-CoA + CO2 + NADH | cytosol | - | - | -
R957: citric acid cycle-2.3.3.1-CITSYN-RXN | acetyl-CoA + oxaloacetate + H2O ⇌ citrate + coenzyme_A + H+ | cytosol | - | - | -
R930: carnitine degradation I-6.2.1.--LCARNCOALIG-RXN | ATP + L-carnitine + coenzyme_A → AMP + L-carnitinyl-CoA + diphosphate | cytosol | - | - | -
R633: -no_pathway-4.2.1.--CARNDETRU-RXN | L-carnitinyl-CoA ⇌ crotonobetainyl-CoA + H2O | cytosol | - | - | -
R682: -no_pathway-5.-.-.--CARNCOARACE-RXN | D-carnitinyl-CoA ⇌ L-carnitinyl-CoA | cytosol | - | - | -
R929: carnitine degradation I-4.2.1.--RXN0-3561 | L-carnitinyl-CoA → crotonobetainyl-CoA + H2O | cytosol | - | - | -
R965: citric acid cycle-6.2.1.5-SUCCCOASYN-RXN | ATP + coenzyme_A + succinate ⇌ ADP + phosphate + succinyl-CoA | cytosol | - | - | -
R140: -multiple_pathways-5.4.99.2-METHYLMALONYL-COA-MUT-RXN | (R)-methylmalonyl-CoA ⇌ succinyl-CoA | cytosol | - | - | -
R959: citric acid cycle-2.8.3.5-RXNI-2 | acetoacetate + succinyl-CoA ⇌ acetoacetyl-CoA + succinate | cytosol | - | - | -
R295: -no_pathway-1.3.98.1-RXN-9929 | (S)-dihydroorotate + fumarate ⇌ orotate + succinate | cytosol | - | - | -
R495: -no_pathway-2.5.1.48-METBALT-RXN | 2-oxobutanoate + ammonia + 2 H+ + succinate ⇌ O-succinyl-L-homoserine + H2O | cytosol | - | - | -
R1170: methionine_metabolism-2.5.1.48-O-SUCCHOMOSERLYASE-RXN | L-cysteine + O-succinyl-L-homoserine → L-cystathionine + H+ + succinate | cytosol | - | - | -
R1174: methionine_metabolism-4.4.1.8-CYSTATHIONINE-BETA-LYASE-RXN | L-cystathionine + H2O ⇌ ammonia + L-homocysteine + H+ + pyruvate | cytosol | - | - | -
R881: alanine_metabolism-1.4.1.1-ALANINE-DEHYDROGENASE-RXN | L-alanine + NAD+ + H2O ⇌ ammonia + NADH + 2 H+ + pyruvate | cytosol | - | - | -
R882: alanine_metabolism-2.6.1.18-2.6.1.18-RXN | L-alanine + malonate_semialdehyde ⇌ beta-alanine + pyruvate | cytosol | - | - | -
R901: anapleurotic synthesis of oxalacetate-6.4.1.1-PYRUVATE-CARBOXYLASE-RXN | ATP + bicarbonate + pyruvate → ADP + oxaloacetate + phosphate + H+ | cytosol | - | - | -
R296: -no pathway-1.4.1.21-1.4.1.21-RXN NAD | L-aspartate + H2O + NAD+ ⇌ ammonia + oxaloacetate + 2 H+ + NADH | cytosol | - | - | -
R297: -no pathway-1.4.1.21-1.4.1.21-RXN NADP | L-aspartate + H2O + NADP+ ⇌ ammonia + oxaloacetate + 2 H+ + NADPH | cytosol | - | - | -
R562: -no_pathway-3.5.1.--L-OXOACET-RXN | 2-oxosuccinamate + H2O ⇌ ammonium + oxaloacetate | cytosol | - | - | -
R961: citric acid cycle-4.1.3.34-RXN-7929 | (3S)-citryl-CoA ⇌ acetyl-CoA + oxaloacetate | cytosol | - | - | -
R958: citric acid cycle-2.3.3.9-MALSYN-RXN | acetyl-CoA + glyoxylate + H2O → coenzyme_A + (S)-malate + H+ | cytosol | - | - | -
R93: -multiple_pathways-1.1.1.40-MALIC-NADP-RXN | (S)-malate + NADP+ → CO2 + NADPH + pyruvate | cytosol | - | - | -
R991: cysteine_metabolism-4.4.1.15-DCYSDESULF-RXN | D-cysteine + H2O ⇌ ammonia + hydrogen_sulfide + H+ + pyruvate | cytosol | - | - | -
R1027: enterobactin_biosynthesis-3.3.2.1-ISOCHORMAT-RXN | isochorismate + H2O ⇌ 2,3-dihydroxy-2,3-dihydrobenzoate + pyruvate | cytosol | - | - | -
R1120: isoleucine_metabolism-2.2.1.6-ACETOOHBUTSYN-RXN | 2-oxobutanoate + H+ + pyruvate → 2-aceto-2-hydroxy-butanoate + CO2 | cytosol | - | - | -
R1119: isoleucine_metabolism-1.1.1.86-ACETOOHBUTREDUCTOISOM-RXN | 2,3-dihydroxy-3-methylvalerate + NADP+ ⇌ 2-aceto-2-hydroxy-butanoate + NADPH + H+ | cytosol | - | - | -
R1157: lysine_metabolism-4.2.1.52-DIHYDRODIPICSYN-RXN | L-aspartate-semialdehyde + pyruvate ⇌ (S)-2,3-dihydrodipicolinate + H+ + 2 H2O | cytosol | - | - | -
R1151: lysine metabolism-1.3.1.26-DIHYDROPICRED-RXN NAD | (S)-2,3,4,5-tetrahydrodipicolinate + NAD+ ⇌ (S)-2,3-dihydrodipicolinate + H+ + NADH | cytosol | - | - | -
R1152: lysine metabolism-1.3.1.26-DIHYDROPICRED-RXN NADP | (S)-2,3,4,5-tetrahydrodipicolinate + NADP+ ⇌ (S)-2,3-dihydrodipicolinate + H+ + NADPH | cytosol | - | - | -
R1266: propionate_fermentation-4.1.3.30-METHYLISOCITRATE-LYASE-RXN | (2R,3S)-2-methylisocitrate ⇌ pyruvate + succinate | cytosol | - | - | -
R1386: taurine degradation I-2.6.1.77-TAURINE-AMINOTRANSFERASE-RXN | pyruvate + taurine ⇌ L-alanine + sulfoacetaldehyde | cytosol | - | - | -
R674: -no_pathway-4.4.1.--RXN0-279 | 3-sulfinoalanine + H2O ⇌ L-alanine + H+ + sulfite | cytosol | - | - | -
R886: alanine_metabolism-5.1.1.1-ALARACECAT-RXN | L-alanine ⇌ D-alanine | cytosol | - | - | -
R1218: peptidoglycan_biosynthesis-6.3.2.4-DALADALALIG-RXN | ATP + 2 D-alanine → ADP + D-alanyl-D-alanine + phosphate + H+ | cytosol | - | - | -
R558: -no_pathway-3.4.13.22-3.4.13.22-RXN | D-alanyl-D-alanine + H2O → 2 D-alanine | cytosol | - | - | -
R718: -no_pathway-6.3.2.10-6.3.2.10-RXN | ATP + UDP-N-acetylmuramoyl-L-alanyl-gamma-D-glutamyl-L-lysine + D-alanyl-D-alanine → ADP + UDP-N-acetylmuramoyl-L-alanyl-gamma-D-glutamyl-L-lysyl-D-alanyl-D-alanine + phosphate + H+ | cytosol | - | - | -
R1219: peptidoglycan_biosynthesis-6.3.2.8-UDP-NACMUR-ALA-LIG-RXN | ATP + L-alanine + UDP-N-acetylmuramate → ADP + UDP-N-acetylmuramyl-L-Ala + phosphate + H+ | cytosol | - | - | -
R1384: tRNA charging pathway-6.1.1.7-ALANINE--TRNA-LIGASE-RXN | ATP + L-alanine + H+ + |ALA-tRNAs| → AMP + diphosphate + |Charged-ALA-tRNAs| | cytosol | - | - | -
R1361: sulfate_reduction-1.8.1.2-SULFITE-REDUCT-RXN | hydrogen_sulfide + 3 NADP+ + 3 H2O ⇌ 3 NADPH + 5 H+ + sulfite | cytosol | - | - | -
R1362: sulfate_reduction-2.3.3.15-RXN-2364 | acetylphosphate + H+ + sulfite ⇌ phosphate + sulfoacetaldehyde | cytosol | - | - | -
R1365: sulfate reduction IV (dissimilatory)-RXN-8315-spontaneous | H+ + sulfite ⇌ bisulfite | cytosol | - | - | -
R1422: tryptophan_metabolism-4.1.3.27-ANTHRANSYN-RXN | chorismate + L-glutamine ⇌ anthranilate + L-glutamate + H+ + pyruvate | cytosol | - | - | -
R1440: valine_biosynthesis-2.2.1.6-ACETOLACTSYN-RXN | H+ + 2 pyruvate → (S)-2-acetolactate + CO2 | cytosol | - | - | -
R1439: valine_biosynthesis-1.1.1.86-ACETOLACTREDUCTOISOM-RXN | (R)-2,3-dihydroxy-3-methylbutanoate + NADP+ ⇌ (S)-2-acetolactate + NADPH + H+ | cytosol | - | - | -
R1418: tryptophan_metabolism-2.4.2.18-PRTRANS-RXN | N-(5'-phosphoribosyl)-anthranilate + diphosphate ⇌ anthranilate + 5-phospho-alpha-D-ribose_1-diphosphate | cytosol | - | - | -
R1282: purine_metabolism-2.4.2.22-XANPRIBOSYLTRAN-RXN | diphosphate + XMP ⇌ 5-phospho-alpha-D-ribose_1-diphosphate + xanthine | cytosol | - | - | -
R1273: purine_metabolism-1.17.1.4-RXN0-901 | NAD+ + H2O + xanthine ⇌ NADH + H+ + urate | cytosol | - | - | -
R1280: purine_metabolism-2.4.2.1-XANTHOSINEPHOSPHORY-RXN | phosphate + xanthosine ⇌ alpha-D-ribose-1-phosphate + xanthine | cytosol | - | - | -
R1277: purine_metabolism-2.4.2.1-ADENPHOSPHOR-RXN | adenosine + phosphate ⇌ adenine + alpha-D-ribose-1-phosphate | cytosol | - | - | -
R1278: purine_metabolism-2.4.2.1-INOPHOSPHOR-RXN | inosine + phosphate ⇌ hypoxanthine + alpha-D-ribose-1-phosphate | cytosol | - | - | -
R1270: purine deoxyribonucleosides degradation-2.4.2.1-DEOXYINOPHOSPHOR-RXN | deoxyinosine + phosphate ⇌ 2-deoxy-alpha-D-ribose_1-phosphate + hypoxanthine | cytosol | - | - | -
R114: -multiple_pathways-2.4.2.4-THYM-PHOSPH-RXN | phosphate + thymidine ⇌ 2-deoxy-alpha-D-ribose_1-phosphate + thymine | cytosol | - | - | -
R139: -multiple_pathways-5.4.2.7-D-PPENTOMUT-RXN | 2-deoxy-alpha-D-ribose_1-phosphate ⇌ 2-deoxy-alpha-D-ribose_5-phosphate | cytosol | - | - | -
R129: -multiple_pathways-4.1.2.4-DEOXYRIBOSE-P-ALD-RXN | 2-deoxy-alpha-D-ribose_5-phosphate ⇌ acetaldehyde + D-glyceraldehyde-3-phosphate | cytosol | - | - | -
R851: acetate_fermentation-1.2.1.4-RXN0-3962 | acetaldehyde + NADP+ + H2O → acetate + NADPH + 2 H+ | cytosol | - | - | -
R988: cysteine_metabolism-2.5.1.47-ACSERLY-RXN | O-acetyl-L-serine + hydrogen_sulfide ⇌ acetate + L-cysteine + H+ | cytosol | - | - | -
R1069: glutathione_metabolism-6.3.2.2-GLUTCYSLIG-RXN | ATP + L-cysteine + L-glutamate → ADP + L-gamma-glutamylcysteine + phosphate + H+ | cytosol | - | - | -
R1070: glutathione_metabolism-6.3.2.3-GLUTATHIONE-SYN-RXN | ATP + glycine + L-gamma-glutamylcysteine → ADP + glutathione + phosphate + H+ | cytosol | - | - | -
R451: -no_pathway-2.3.2.2-RXN-9157 | hypoglycin_A + glutathione → hypoglycin_B + cysteinylglycine | cytosol | - | - | -
R1068: glutathione_metabolism-3.4.11.2-RXN-6622 | cysteinylglycine + H2O → L-cysteine + glycine | cytosol | - | - | -
R1375: tRNA charging pathway-6.1.1.16-CYSTEINE--TRNA-LIGASE-RXN | ATP + L-cysteine + H+ + |CYS-tRNAs| → AMP + diphosphate + |Charged-CYS-tRNAs| | cytosol | - | - | -
R105: -multiple_pathways-2.1.2.1-GLYOHMETRANS-RXN | L-serine + tetrahydrofolate ⇌ glycine + 5,10-methylenetetrahydrofolate + H2O | cytosol | - | - | -
R100: -multiple_pathways-1.5.1.20-1.5.1.20-RXN | 5-methyl-tetrahydrofolate + NAD+ ⇌ 5,10-methylenetetrahydrofolate + NADH + H+ | cytosol | - | - | -
R337: -no_pathway-2.1.1.148-RXN-8850 | dUMP + 5,10-methylenetetrahydrofolate + NADPH + H+ → NADP+ + tetrahydrofolate + dTMP | cytosol | - | - | -
R143: -multiple_pathways-RXN-2881-spontaneous | formaldehyde + tetrahydrofolate → 5,10-methylenetetrahydrofolate + H2O | cytosol | - | - | -
R1207: pantothenate_biosynthesis-2.1.2.11-3-CH3-2-OXOBUTANOATE-OH-CH3-XFER-RXN | 2-oxoisovalerate + 5,10-methylenetetrahydrofolate + H2O ⇌ 2-dehydropantoate + tetrahydrofolate | cytosol | - | - | -
R328: -no_pathway-2.1.1.--RXN-9736 | 5-methyl-tetrahydrofolate + 3-S-methylmercaptopropionate + H+ ⇌ dimethylsulfoniopropionate + tetrahydrofolate | cytosol | - | - | -
R362: -no_pathway-2.1.2.2-GART-RXN | 10-formyl-tetrahydrofolate + 5-phospho-ribosyl-glycineamide ⇌ 5'-phosphoribosyl-N-formylglycineamide + H+ + tetrahydrofolate | cytosol | - | - | -
R1077: glycine cleavage complex-2.1.2.10-GCVT-RXN | AMINOMETHYLDIHYDROLIPOYL-GCVH + tetrahydrofolate → ammonia + 5,10-methylenetetrahydrofolate + dihydrolipoamide | cytosol | - | - | -
R1275: purine_metabolism-1.5.1.5-METHYLENETHFDEHYDROG-NADP-RXN | 5,10-methylenetetrahydrofolate + NADP+ ⇌ 5,10-methenyltetrahydrofolate + NADPH | cytosol | - | - | -
R309: -no_pathway-1.8.1.4-1.8.1.4-RXN | NAD+ + dihydrolipoamide ⇌ NADH + H+ + lipoamide | cytosol | - | - | -
R276: -no_pathway-1.2.4.4-KETOISOCAPROATE-RXN | 4-methyl-2-oxopentanoate + lipoamide → CO2 + |BCAA-dehydrogenase-3MB-DH-lipoyl| | cytosol | - | - | -
R277: -no_pathway-1.2.4.4-METHYLVALERATE-RXN | 2-keto-3-methyl-valerate + lipoamide → CO2 + |BCAA-dehydrogenase-2MB-DH-lipoyl| | cytosol | - | - | -
R310: -no_pathway-1.8.1.4-DIHYDLIPOXN-RXN | dihydrolipoamide + NAD+ ⇌ lipoamide + NADH + H+ | cytosol | - | - | -
R767: 2-ketoglutarate dehydrogenase complex-1.2.4.2-2OXOGLUTDECARB-RXN | 2-oxoglutarate + 2 H+ + lipoamide → CO2 + |Oxo-glutarate-dehydro-suc-DH-lipoyl| | cytosol | - | - | -
R768: 2-ketoglutarate dehydrogenase complex-1.8.1.4-RXN-7716 | NAD+ + dihydrolipoamide ⇌ NADH + H+ + lipoamide | cytosol | - | - | -
R854: acetyl-CoA biosynthesis (from pyruvate)-1.8.1.4-RXN0-1132 | NAD+ + dihydrolipoamide ⇌ NADH + H+ + lipoamide | cytosol | - | - | -
R927: branched-chain alpha-keto acid dehydrogenase complex-1.2.4.4-1.2.4.4-RXN | 2-oxoisovalerate + lipoamide → CO2 + |BCAA-dehydrogenase-2MP-DH-lipoyl| | cytosol | - | - | -
R928: branched-chain alpha-keto acid dehydrogenase complex-1.8.1.4-RXN-7719 | NAD+ + dihydrolipoamide ⇌ NADH + H+ + lipoamide | cytosol | - | - | -
R1075: glycine cleavage complex-1.4.4.2-GCVP-RXN | glycine + lipoamide → AMINOMETHYLDIHYDROLIPOYL-GCVH + CO2 | cytosol | - | - | -
R1076: glycine cleavage complex-1.8.1.4-RXN-8629 | NAD+ + dihydrolipoamide → NADH + H+ + lipoamide | cytosol | - | - | -
R1276: purine_metabolism-2.1.2.3-AICARTRANSFORM-RXN | 10-formyl-tetrahydrofolate + aminoimidazole carboxamide ribonucleotide ⇌ phosphoribosyl-formamido-carboxamide + tetrahydrofolate | cytosol | - | - | -
R1307: purine_metabolism-6.3.4.3-FORMATETHFLIG-RXN | ATP + formate + tetrahydrofolate → 10-formyl-tetrahydrofolate + ADP + phosphate | cytosol | - | - | -
R363: -no_pathway-2.1.2.9-METHIONYL-TRNA-FORMYLTRANSFERASE-RXN | 10-formyl-tetrahydrofolate + |L-methionyl-tRNAfmet| → tetrahydrofolate + |N-formyl-L-methionyl-tRNAfmet| | cytosol | - | - | -
R1387: tetrahydrofolate_metabolism-1.5.1.3-DIHYDROFOLATEREDUCT-RXN | NADP+ + tetrahydrofolate ⇌ 7,8-dihydrofolate_monoglutamate + NADPH + H+ | cytosol | - | - | -
R722: -no_pathway-6.3.4.3-RXN-6283 | ADP + 3 10-formyl-tetrahydrofolate + 7 phosphate ⇌ 3 ATP + formate + tetrahydropteroyl_penta-L-glutamate | cytosol | - | - | -
R1274: purine_metabolism-1.2.1.2-1.2.1.2-RXN | formate + NAD+ → CO2 + NADH | cytosol | - | - | -
R1051: folate polyglutamylation I-6.3.2.17-FORMYLTHFGLUSYNTH-RXN | 10-formyl-tetrahydrofolate + ATP + L-glutamate → ADP + phosphate + folypolyglutamate | cytosol | - | - | -
R1390: tetrahydrofolate_metabolism-3.5.1.10-FORMYLTHFDEFORMYL-RXN | 10-formyl-tetrahydrofolate + H2O → formate + H+ + tetrahydrofolate | cytosol | - | - | -
R1296: purine_metabolism-3.5.4.10-IMPCYCLOHYDROLASE-RXN | IMP + H2O ⇌ phosphoribosyl-formamido-carboxamide | cytosol | - | - | -
R1310: purine_metabolism-6.3.5.3-FGAMSYN-RXN | 5'-phosphoribosyl-N-formylglycineamide + ATP + L-glutamine + H2O → 5-phosphoribosyl-N-formylglycineamidine + ADP + L-glutamate + phosphate + H+ | cytosol | - | - | -
R1305: purine_metabolism-6.3.3.1-AIRS-RXN | 5-phosphoribosyl-N-formylglycineamidine + ATP → 5-amino-1-(5-phospho-D-ribosyl)imidazole + ADP + phosphate + H+ | cytosol | - | - | -
R631: -no_pathway-4.1.99.17-PYRIMSYN1-RXN | 5-amino-1-(5-phospho-D-ribosyl)imidazole + S-adenosyl-L-methionine → 4-amino-2-methyl-5-phosphomethylpyrimidine + carbon_monoxide + 5'-deoxyadenosine + formate + L-methionine + 3 H+ | cytosol | - | - | -
R279: -no_pathway-1.2.99.2-CARBON-MONOXIDE-DEHYDROGENASE-RXN | carbon_monoxide + H2O + FAD → CO2 + FADH2 | cytosol | - | - | -
R705: -no_pathway-6.3.-.--RXN-10431 | ATP + indole-3-acetate + L-methionine → AMP + indole-3-acetyl-methionine + diphosphate + H+ | cytosol | - | - | -
R1168: methionine_metabolism-2.1.1.14-HOMOCYSMET-RXN | 5-methyltetrahydropteroyltri-L-glutamate + L-homocysteine ⇌ tetrahydropteroyl_tri-L-glutamate + L-methionine | cytosol | - | - | -
R1171: methionine_metabolism-2.5.1.6-S-ADENMETSYN-RXN | ATP + L-methionine + H2O → phosphate + diphosphate + S-adenosyl-L-methionine | cytosol | - | - | -
R314: -no_pathway-2.1.1.--RXN-10668 | 1-hydroxyneurosporene + S-adenosyl-L-methionine → S-adenosyl-L-homocysteine + methoxyneurosporene + H+ | cytosol | - | - | -
R253: -no_pathway-1.14.99.--RXN-10667 | H+ + methoxyneurosporene + oxygen + NADPH → spheroidene + 2 H2O + NADP+ | cytosol | - | - | -
R320: -no_pathway-2.1.1.--RXN-12795 | DIBOA-beta-D-glucoside + S-adenosyl-L-methionine ⇌ S-adenosyl-L-homocysteine + 4-O-methyl-DIBOA-glucoside + H+ | cytosol | - | - | -
R327: -no_pathway-2.1.1.--RXN-7061 | DIMBOA-beta-D-glucoside + S-adenosyl-L-methionine ⇌ S-adenosyl-L-homocysteine + HMDBOA-glucoside + H+ | cytosol | - | - | -
R338: -no_pathway-2.1.1.151-2.1.1.151-RXN | cobalt-sirohydrochlorin + S-adenosyl-L-methionine ⇌ S-adenosyl-L-homocysteine + cobalt-factor_III + H+ | cytosol | - | - | -
R340: -no_pathway-2.1.1.163-RXN-9191 | demethylmenaquinone-7 + S-adenosyl-L-methionine ⇌ S-adenosyl-L-homocysteine + menaquinone-7 + H+ | cytosol | - | - | -
R351: -no_pathway-2.1.1.221-RXN-12459 | 2 S-adenosyl-L-methionine + |Guanine9-in-tRNA| ⇌ 2 S-adenosyl-L-homocysteine + |tRNA-Containing-N1-Methylguanine-9| | cytosol | - | - | -
R355: -no_pathway-2.1.1.228-RXN-12458 | S-adenosyl-L-methionine + |Guanine37-in-tRNA| ⇌ S-adenosyl-L-homocysteine + |tRNA-Containing-N1-Methylguanine-37| | cytosol | - | - | -
R356: -no_pathway-2.1.1.33-TRNA-GUANINE-N7--METHYLTRANSFERASE-RXN | S-adenosyl-L-methionine + |Guanine46-in-tRNA| ⇌ S-adenosyl-L-homocysteine + |tRNA-Containing-N7-Methylguanine-46| | cytosol | - | - | -
R357: -no_pathway-2.1.1.61-2.1.1.61-RXN | S-adenosyl-L-methionine + |tRNA-Holder| ⇌ S-adenosyl-L-homocysteine + |tRNA-Containing-5MeAminoMe-2-ThioU| | cytosol | - | - | -
R1173: methionine_metabolism-3.3.1.1-ADENOSYLHOMOCYSTEINASE-RXN | S-adenosyl-L-homocysteine + H2O ⇌ adenosine + L-homocysteine | cytosol | - | - | -
R989: cysteine_metabolism-2.5.1.49-ACETYLHOMOSER-CYS-RXN | O-acetyl-L-homoserine + hydrogen_sulfide ⇌ acetate + L-homocysteine + H+ | cytosol | - | - | -
R1167: methionine_metabolism-2.1.1.13-HOMOCYSMETB12-RXN | 5-methyl-tetrahydrofolate + L-homocysteine → L-methionine + tetrahydrofolate | cytosol | - | - | -
R1370: tRNA charging pathway-6.1.1.10-METHIONINE--TRNA-LIGASE-RXN | ATP + L-methionine + H+ + |MET-tRNAs| → AMP + diphosphate + |Charged-MET-tRNAs| | cytosol | - | - | -
R1460: vitamin B12 metabolism-2.1.1.152-R322-RXN | precorrin-5 + S-adenosyl-L-methionine + H2O ⇌ acetate + S-adenosyl-L-homocysteine + precorrin-6A + H+ | cytosol | - | - | -
R1449: vitamin B12 metabolism-1.3.1.54-1.3.1.54-RXN | precorrin-6B + NADP+ ⇌ precorrin-6A + NADPH + H+ | cytosol | - | - | -